BioModels BIOMD0000000248: Lai2007_O2_Transport_Metabolism

Organism: Homo sapiens
Publication: PMID 17380394
Annotated as: GO:0015671, GO:0072592, GO:0071453

This file describes the SBML version of the mathematical model in the following journal article: Linking Pulmonary Oxygen Uptake, Muscle Oxygen Utilization and Cellular Metabolism during Exercise, Ann Biomed Eng. 2007 Jun;35(6):956-69. (Pubmed ID: 17380394). This mathematical model simulates oxygen transport and metabolism in skeletal muscle in response to a step change from a warm-up steady state to a higher work rate corresponding to exercise at different levels of intensity: moderate (M), heavy (H) and very heavy (VH). The model parameter values are listed in the tables of this article. The parameter values that are independent of the exercise level are reported in Table 2. The parameter values that depend on the exercise level are reported in Tables 1A, 3 and 4. The model simulations (Figures 2, 3, 4 and 5) were obtained for a representative subject with a set of parameter values different from those in Table 1A, 3 and 4. In the sbml model, these model parameters are used to simulate exercise at a very heavy (VH) intensity for the representative subject. Additionally, the parameter values needed to simulate exercise at moderate (M) and heavy (H) intensity are reported in the list of parameters of the file. The model simulates dynamics of (1) the concentrations of free (F) and total (T) oxygen concentration in blood (CFcap, CTcap) and tissue (CFtis, CTtis), Adenosine Triphosphate (ATP), Adenosine Diphosphate (ADP), Phosphocreatine (PCr) and Creatine (Cr); (2) the metabolic flux of oxidative phosphorylation, creatine kinase and ATPase; (3) the oxygen uptake in blood and oxygen transport rate from blood to tissue during exercise. The simulation also computes muscle oxygen saturation (StO2m) and relative muscle oxygen saturation (RStO2m) in order to compare simulated and experimental responses of human muscle oxygenation during exercise. The model was successfully tested with Roadrunner of the Systems Biology Workbench (SBW). The model simulations obtained with Roadrunner match those obtained with the mathematical model represented in Fortran and Matlab for relative and absolute tolerance smaller than 10-7.
To allow for simulations at varying levels of exercise, the parameter exercise_level was introduced. A value of 1 means medium, 2 heavy and 3 very heavy exercise. Setting this parameter assigns the parameters Vmax, KatpaseE, dQMm and tauQm with the relevant parameters. The warmup steady state is influenced by the parameter changes for this representative subject and the model has to be brought into steady state after each change of exercise level.

Compartments: Capillary (size 2.0979) FMA:63194; Tissue (size 27.8721) FMA:9641

Species
- ATP: in Tissue; initial 8.19886; CHEBI:15422; KEGG C00002
- PCr: in Tissue; initial 40.9894; CHEBI:17287; KEGG C02305
- ADP: in Tissue; initial 0.001142; CHEBI:16761; KEGG C00008
- Cr: in Tissue; initial 1.01056; CHEBI:16919; KEGG C00300
- Pi: in Tissue; initial 0.5; CHEBI:18367; KEGG C00009
- CTcap: in Capillary; initial 5.28153; CHEBI:7861; CHEBI:15379; KEGG C05781; KEGG C00007; GO:0005833
- CTtis: in Tissue; initial 0.408482; CHEBI:7044; CHEBI:15379; KEGG C05782; KEGG C00007
- CFcap: in Capillary; initial 0.03969; fixed; CHEBI:15379; KEGG C00007
- CFtis: in Tissue; initial 0.0374; fixed; CHEBI:15379; KEGG C00007

Reactions
1. ATPase: ATP <=> ADP
   rate = Tissue * Katpase * ATP
   EC 3.6.1.3, GO:0016887
2. OxidativePhosphorylation (phosphorylation): 6 ADP + CTtis <=> 6 ATP
   modifiers: Pi, CFtis
   rate = Tissue * Vmax * CFtis / (Km + CFtis) * ADP / (Kadp + ADP)
   GO:0006119
3. ConvectionTransport (transport): (nothing) => CTcap
   rate = Qm * (CTart - CTcap)
4. DiffusionTransport (transport): CTcap <=> CTtis
   modifiers: CFcap, CFtis
   rate = PSm * (CFcap - CFtis)
5. CreatineKinase (phosphorylation): ADP + PCr <=> ATP + Cr
   rate = Tissue * (VfCK * ADP * PCr / (Kb * Kia) - VrCK * Cr * ATP / (Kiq * Kp)) / ((Kia + ADP) / Kia + ATP / Kiq + PCr / Kib + ADP * PCr / (Kb * Kia) + Cr * ATP / (Kiq * Kp))
   EC 2.7.3.2, KEGG R01881, GO:0004111

Rules and equations
- d(CFcap)/dt = (Qm * (CTart - CTcap) - PSm * (CFcap - CFtis)) * 1 / Capillary / (1 + 4 * Hct * CrbcHb * KHb * nH * CFcap^(nH - 1) / (1 + KHb * CFcap^nH)^2)
- d(CFtis)/dt = (PSm * (CFcap - CFtis) / Tissue - Vmax * CFtis / (Km + CFtis) * ADP / (Kadp + ADP)) / (1 + Wmc * CmcMb * KMb / (1 + KMb * CFtis)^2)
- Katpase = {KatpaseW if time <= tE; otherwise KatpaseE}
- Qm = {QWm if time <= tE; otherwise QWm + dQMm * (1 - exp((tE - time) / tauQm))}
- PSm = PSR + (PSE - PSR) * (1 - exp((QRm - Qm) / Qc))
- StO2m = 100 * (Hct * CrbcHb * KHb * CFcap^nH / (1 + KHb * CFcap^nH) * Capillary + Wmc * CmcMb * KMb * CFtis / (1 + KMb * CFtis) * Tissue) / (CrbcHb * Hct * Capillary + CmcMb * Wmc * Tissue)
- RStO2m = StO2m / StO2mW - 1
- Vmax = {VmaxM if exercise_level = 1; otherwise {VmaxH if exercise_level = 2; otherwise VmaxVH}}
- KatpaseE = {KatpaseM if exercise_level = 1; otherwise {KatpaseH if exercise_level = 2; otherwise KatpaseVH}}
- dQMm = {dQMmM if exercise_level = 1; otherwise {dQMmH if exercise_level = 2; otherwise dQMmVH}}
- tauQm = {tauQmM if exercise_level = 1; otherwise {tauQmH if exercise_level = 2; otherwise tauQmVH}}
- ATPase_flux_mM = ATPase / Tissue
- CK_flux_mM = 1 * CreatineKinase / Tissue
- oxygen_phosph = OxidativePhosphorylation / Tissue * 6

Parameters
KatpaseW = 0.32076 perMin; Kadp = 0.058 mM; Kia = 0.135 mM; Kiq = 3.5 mM; Kib = 3.9 mM; Kp = 3.8 mM; Kb = 1.11 mM; Km = 0.0007 mM; VfCK = 6000 10^-3 mole 60*second^-1 litre^-1; VrCK = 3008.66 10^-3 mole 60*second^-1 litre^-1; QRm = 0.688 LperMin; QWm = 3.118 LperMin
Qc = 8 LperMin; PSR = 134.283 LperMin; PSE = 20000 LperMin; nH = 2.7; Hct = 0.45; Wmc = 0.8064; CmcMb = 0.5 mM; CrbcHb = 5.18 mM; KMb = 308.642 permM; KHb = 7800.7 mM; tE = 3 min; CTart = 9.19998 mM
VmaxM = 53.5151 10^-3 mole 60*second^-1 litre^-1; VmaxH = 34.6871 10^-3 mole 60*second^-1 litre^-1; VmaxVH = 23.117 10^-3 mole 60*second^-1 litre^-1; KatpaseM = 1.7108 perMin; KatpaseH = 2.25816 perMin; KatpaseVH = 3.34236 perMin; dQMmM = 7.91674 LperMin; dQMmH = 9.42198 LperMin; dQMmVH = 12.7498 LperMin; tauQmM = 0.32 min; tauQmH = 0.396 min; tauQmVH = 0.42 min
StO2mW = 81.1712; exercise_level = 3